Equation: hydroquinone + UDP-alpha-D-glucose = hydroquinone O-beta-D-glucopyranoside + UDP + H(+)
Participants:
- hydroquinone: CHEBI:17594; formula C6H6O2, charge 0; SMILES Oc1ccc(O)cc1
- UDP-alpha-D-glucose [UDP-α-D-glucose(2−)]: CHEBI:58885; formula C15H22N2O17P2, charge -2; SMILES O=c1ccn([C@@H]2O[C@H](COP(=O)([O-])OP(=O)([O-])O[C@H]3O[C@H](CO)[C@@H](O)[C@H](O)[C@H]3O)[C@@H](O)[C@H]2O)c(=O)[nH]1
- hydroquinone O-beta-D-glucopyranoside [hydroquinone O-β-D-glucopyranoside]: CHEBI:18305; formula C12H16O7, charge 0; SMILES OC[C@H]1O[C@@H](Oc2ccc(O)cc2)[C@H](O)[C@@H](O)[C@@H]1O
- UDP [UDP(3−)]: CHEBI:58223; formula C9H11N2O12P2, charge -3; SMILES O=c1ccn([C@@H]2O[C@H](COP(=O)([O-])OP(=O)([O-])[O-])[C@@H](O)[C@H]2O)c(=O)[nH]1
- H(+) [hydron]: CHEBI:15378; formula H, charge 1; SMILES [H+]
Reaction SMILES (left to right): OC1=CC=C(O)C=C1.O=C1C=CN([C@@H]2O[C@H](COP(=O)([O-])OP(=O)([O-])O[C@H]3O[C@H](CO)[C@@H](O)[C@H](O)[C@H]3O)[C@@H](O)[C@H]2O)C(=O)N1>>OC[C@H]1O[C@@H](OC2=CC=C(O)C=C2)[C@H](O)[C@@H](O)[C@@H]1O.O=C1C=CN([C@@H]2O[C@H](COP(=O)([O-])OP(=O)([O-])[O-])[C@@H](O)[C@H]2O)C(=O)N1.[H+]
Status: approved, chemically balanced.

Enzymes curated in Swiss-Prot (2 proteins, 2 organisms):
- Arabidopsis thaliana (Mouse-ear cress): UGT72B1 (Q9M156)
- Rauvolfia serpentina (Serpentine wood) (Ophioxylon serpentinum): AS (Q9AR73)

Literature: PMID:12542702, PMID:11937332

Enzyme classification: EC 2.4.1.218, hydroquinone glucosyltransferase
Gene Ontology function: GO:0050505 hydroquinone glucosyltransferase activity
Cross-references: MetaCyc 2.4.1.218-RXN; KEGG R05769
Rhea entry RHEA:12560.
